Pathway figure: Photoreduction for Thioanhydroadenosines with Bisulfite or Hydrosulfide, and C8–S Photoreduction of the Products Generated and Related Nucleosides
Paper: Illuminating Life’s Origins: UV Photochemistry in Abiotic Synthesis of Biomolecules. Nicholas J. Green, et al. J Am Chem Soc. 2021 May 19;143(19):7219-7236. PMC8240947, SF6

Caption: Photoreduction with bisulfite may proceed via competing mechanisms in (a) and (b). In (a), photolysis of the thioanhydronucleoside occurs before reduction, providing different intermediates in the reduction of N9-thioanhydroadenosine 62 and N7-thioanhydroadenosine 63, and thus different outcomes. In (b), reduction of 62 and 63 is effected by a photochemically generated hydrated electron, resulting in different radical anion intermediates and different reaction outcomes. (c) Stable encounter complexes of the thioanhydroadenosines and hydrosulfide such as 77 were calculated, and allow the reduction to proceed for regioisomers 62 and 62 in a similar fashion, with radical anion 75 and its N7-regioisomer as intermediates (mechanism for 63 not shown). (d) Photoreduction (300 nm) of 67a to generate 64a presumably proceeds via the mechanism calculated by Powner et al. for related ribo- and arabino-8-mercaptopurine nucleosides 67b–g. The yield of ribo- and ara-inosine (64f and 64g) was low because of a competitive photodecomposition pathway via 80. CT = charge transfer.
